(3,4-dimethoxyphenyl)methanol (cpd23585) in ModelSEED biochemistry

formula C9H12O3, charge 0, mass 168.0; SMILES COc1ccc(CO)cc1OC; InChIKey OEGPRYNGFWGMMV-UHFFFAOYSA-N

Synonyms: 3,4-dimethoxybenzenemethanol; 3,4-dimethoxybenzyl alcohol; 3,4-dimethoxyphenylmethyl alcohol; veratrole alcohol; veratryl alcohol

MetaCyc CPD-12798; ChEBI 62150

Consumed in:
- H2O2 + (3,4-dimethoxyphenyl)methanol => 2 H2O + Veratraldehyde (rxn19474, EC 1.11.1.14)
- H2O2 + 2 (3,4-dimethoxyphenyl)methanol => 2 H2O + 2 VA* (rxn44762)